Atenolol Drug Metabolism Action Pathway (SMP0142793, PW144461)

Organism: Homo sapiens
Category: Metabolite Pathway / Drug Action

Compounds and other labels in the diagram:
Atenolol